A human disease entry

## Genes
FCGR2C (Fc gamma receptor IIc (gene/pseudogene))

## Pathogens
Hepatitis C virus
Human immunodeficiency virus
Helicobacter pylori

## Pathways
Phagosome (hsa04145)
Osteoclast differentiation (hsa04380)

## Drugs
Prednisone
Romiplostim
Eltrombopag olamine
Eltrombopag choline
Fostamatinib disodium
Methylprednisolone sodium succinate
Rho(D) immune globulin

The disease described above: Immune thrombocytopenia
KEGG disease H01240
Also called: Autoimmune thrombocytopenic purpura
Category: Immune system disease

Immune thrombocytopenic purpura (ITP) is an acquired autoimmune disorder, and the most common cause of isolated thrombocytopenia in children. Destruction of autoantibody-sensitized platelets by Fc[gamma]R-bearing phagocytic cells in the reticuloendothelial system plays an important role. ITP is diagnosed clinically, based upon onset of thrombocytopenia in the absence of other hematologic abnormalities, or other causes of low platelets, and with a characteristic blood smear. While around 50% of typical childhood acute ITP is preceded by a viral or bacterial infection and commonly resolves within weeks to months without treatment, fewer adult cases are acute and self-resolving. Typical adult primary ITP is very similar clinically to chronic pediatric ITP. Intravenous immunoglobulin (IVIg) treatment and splenectomy (removal of the platelet-destructing organ) are effective treatment options. It has been reported that the activating FCGR2C-ORF genotype predisposes to ITP by altering the balance of activating and inhibitory Fc[gamma]R on immune cells.

## Classification
Human diseases in ICD-11 classification > 03 Diseases of the blood or blood-forming organs > Coagulation defects, purpura or other haemorrhagic or related conditions > 3B64  Thrombocytopenia

## Cross-references
ICD-11: 3B64.10
MeSH: D016553
OMIM: 188030

## References
McCrae K. Immune thrombocytopenia: no longer 'idiopathic'. Cleve Clin J Med 78:358-73 (2011) PMID:21632906 [description, environmental factor, drug]
Cines DB and McMillan R. Pathogenesis of chronic immune thrombocytopenic purpura. Curr Opin Hematol 14:511-4 (2007) doi:10.1097/MOH.0b013e3282ba5552
Bergmann AK et al. Genetic studies in pediatric ITP: outlook, feasibility, and requirements. Ann Hematol 89:S95-103 (2010) doi:10.1007/s00277-009-0865-9
Breunis WB et al. Copy number variation of the activating FCGR2C gene predisposes to idiopathic thrombocytopenic purpura. Blood 111:1029-38 (2008) doi:10.1182/blood-2007-03-079913
